A KEGG ortholog group

## Functional classification
- KEGG Orthology (KO) > Brite Hierarchies > Protein families: genetic information processing > Transfer RNA biogenesis
- Transfer RNA biogenesis > Prokaryotic type > tRNA modification factors > Methyltransferases

This ortholog is RNA methyltransferase, TrmH family.
KEGG ortholog K03437
Symbol: spoU

## Genes in model organisms
- Arabidopsis thaliana (thale cress): AT4G38020
- Bacillus subtilis subsp. subtilis 168: ysgA
- Oryza sativa japonica (Japanese rice): 4333747
- Mycobacterium tuberculosis H37Rv: tsnR
- Synechocystis sp. PCC 6803: spoU

## Cross-references
- COG: COG0566

## References
- Watanabe K et al. Roles of conserved amino acid sequence motifs in the SpoU (TrmH) RNA methyltransferase family. J Biol Chem 280:10368-77 (2005) PMID:15637073
